Reaction: H(+) (MNXM1) + sulfate (MNXM58) + 3,3'-diiodo-L-thyronine (MNXM732211) = 3,3'-diiodo-L-thyronine sulfate (MNXM3164) + H2O (WATER)
Mass and charge balanced.
Compounds:
- H(+) (MNXM1; mnx:PROTON), H, charge 1, SMILES [H+]
- sulfate (MNXM58; chebi:16189), O4S, charge -2, SMILES O=S(=O)([O-])[O-]
- 3,3'-diiodo-L-thyronine (MNXM732211; chebi:176514), C15H13I2NO4, charge 0, SMILES [NH3+][C@@H](CC1=CC(I)=C(OC2=CC=C(O)C(I)=C2)C=C1)C(=O)[O-]
- 3,3'-diiodo-L-thyronine sulfate (MNXM3164; chebi:176515), C15H12I2NO7S, charge -1, SMILES [NH3+][C@@H](CC1=CC(I)=C(OC2=CC=C(OS(=O)(=O)[O-])C(I)=C2)C=C1)C(=O)[O-]
- H2O (WATER; mnx:WATER), H2O, charge 0, SMILES [H]O[H]

The same reaction in each source database:
- BiGG: H+ + Sulfate + 3,3'-diiodo-L-thyronine = H2O H2O + 3,3'-diiodo-L-thyronine 4'-O-sulfate
- VMH: Water + 3,3-diiodo-L-thyronine 4-O-sulfate => h + sulfate + 3,3-diiodo-L-thyronine

Names: Steryl-Sulfatase

Source identifiers: BiGG RE0908C, VMH RE0908C, VMH RE0908G, VMH RE0908R
MetaNetX MNXR103477
